Curated chemical-gene interactions, Comparative Toxicogenomics Database
Organism: Xenopus laevis

Interactions in context:
- the compound inhibits the reaction [[6-fluorotestosterone co-treated with Norgestrel] binds to and results in increased activity of AR.L protein] (PMID 33049310)
- the compound binds to and results in increased activity of ESR1.L protein (PMID 33049310)
- the compound binds to and results in increased activity of ESR2.L protein (PMID 33049310)

Compound: devrinol (MeSH C010909)
